Pathway figure: Activation of T cells by dendritic cells in lymph nodes; (B) binding of T cells to tumor cells inducing apoptosis; (C) signaling pathways for activation of cell growth and proliferation or signaling pathways for cycle arrest or apoptosis
Paper: Efficacy of Using Dendritic Cells in the Treatment of Prostate Cancer: A Systematic Review. Helen F. M. Pacheco, et al. Int J Mol Sci. 2025 May;26(10). PMC12112211, F6
Text mining of the figure suggests these Homo sapiens genes: TNF, APC, CD4, JAK2, STAT1, PTEN, TSC1, TSC2, CASP8, CASP9, MDM2, FADD, CASP1, CASP2, CD80, FAS

Caption: (A) Activation of T cells by dendritic cells in lymph nodes; (B) binding of T cells to tumor cells inducing apoptosis; (C) signaling pathways for activation of cell growth and proliferation or signaling pathways for cycle arrest or apoptosis. Pathway 1—The binding of IFN-γ to the INF-γ receptor activates the JAK-STAT signaling cascade. Dysfunctional IFN-1 signaling is directly related to determining the characteristics of the immune inflammatory environment of PCa. However, phosphatase and tensin homolog (PTEN) antagonize the pro-growth PI3K signaling pathway of PCa mediated through the ARF–MDM2–p53 axis. Pathway 2—Granzymes and perforin are packaged into cytotoxic T lymphocytes and natural killer (NK) cells. When cells bind to target cells, these proteins are released where perforin mediates the influx of granzymes through the formation of pores in the target cell membrane. The granzyme causes increased production of reactive oxygen species and release of cytochrome C by mitochondria, which activate caspase-dependent apoptotic pathways including Cas3 and Cas8. Pathway 3—Tumor recognition leads to activation of T cells and upregulation of Fas and FasL on the surface of T cells, activating the Cas8.3 cascade and ultimately apoptosis; pathway 4—TNFR1 initiates an extracellular signal by binding to “death receptors”. FAS and TRAIL are examples of these messengers that trigger the extrinsic apoptosis pathway; they bind to the TRAILR or FASR receptors, causing changes in the intracellular domain of the receptor. With these alterations, an intracellular protein FADD (Fas-associated death domain protein) is activated. It then interacts with two additional proteins, pro-caspase-8 and pro-caspase-10, which initiate the process of cell death. Pathway 5—Acetyl-L-Carnitine (ALCAR) prevents the synthesis of pro-inflammatory chemokines and TNF-α and IFN-γ, leading to a reduction in invasion, proliferation, and migration
